Phosphoadenosine Phosphosulfate
Mus musculus, Comparative Toxicogenomics Database, MeSH D010724

Effects on cell and tissue processes:
- Phosphoadenosine Phosphosulfate promotes the reaction [3-nitrobenzanthrone results in increased DNA modification], in Liver (PMID 27557898)
